A biochemical reaction

## Equation
alpha-D-Glucose <=> alpha-D-Fructofuranose

## Compounds
* alpha-D-Glucose (C00267, C6H12O6)
* alpha-D-Fructofuranose (C22502, C6H12O6)

## Substrate-product pairs
* alpha-D-Glucose / alpha-D-Fructofuranose (RC00376)

Name of this reaction: alpha-D-glucose aldose-ketose-isomerase
KEGG reaction R00307

## Enzymes
* xylose isomerase (EC 5.3.1.5)

## Orthologs
* xylose isomerase (xylA, K01805): Arabidopsis AT5G57655; E. coli xylA

## Cross-references
* RHEA: 28549

## References
* Schray KJ and Rose IA. Anomeric specificity and mechanism of two pentose isomerases. Biochemistry 10:1058-62 (1971) PMID:5550812
* Kovalevsky AY et al. Metal ion roles and the movement of hydrogen during reaction catalyzed by D-xylose isomerase: a joint x-ray and neutron diffraction study. Structure 18:688-99 (2010) PMID:20541506
* Lee CY et al. Catalytic mechanism of xylose (glucose) isomerase from Clostridium thermosulfurogenes. Characterization of the structural gene and function of active site histidine. J Biol Chem 265:19082-90 (1990) PMID:2229064
